V3-4: pathway-derived functional interactions
Reactome functional interaction network. Organism: Homo sapiens.

- V3-4 acts on [catalysis, same complex, shared input] VAV1, VAV2, VAV3.
- V3-4 acts on [catalysis] BTK, C2, C4A, C4B, GAB2, GRAP2, GRB2, ITK, LAT, LAT2, LCP2, PRKCQ, RAC1, SHC1, SOS1, TEC.
- V3-4 acts on and is acted on by [activation, catalysis, same complex, shared input] C1QA, C1QB, C1QC.
- V3-4 acts on and is acted on by [catalysis, same complex, shared input] CD247, CD3G, FCGR1A, FCGR2A, FCGR3A, IGHG1, IGHG2, IGHG3, IGHG4, IGHV, IGHV1-2, IGHV1-46, IGHV1-69, IGHV2-5, IGHV2-70, IGHV3-11, IGHV3-13, IGHV3-23, IGHV3-30, IGHV3-33, IGHV3-48, IGHV3-53, IGHV3-7, IGHV3-9, IGHV4-34, IGHV4-39, IGHV4-59, IGHV7-81, IGLC1, IGLC2, IGLC3, IGLC6, IGLC7, PLCG1, PLCG2, SYK.
- V3-4 acts on and is acted on by [catalysis, shared input] IGKC, IGKV1-12, IGKV1-16, IGKV1-17, IGKV1-33, IGKV1-39, IGKV1-5, IGKV1D-12, IGKV1D-16, IGKV2-29, IGKV2-30, IGKV2D-28, IGKV2D-30, IGKV2D-40, IGKV3-11, IGKV3-15, IGKV3-20, IGKV3D-20, IGKV4-1, IGKV5-2, IGLV, IGLV1-40, IGLV1-44, IGLV1-47, IGLV1-51, IGLV2-11, IGLV2-14, IGLV2-23, IGLV2-8, IGLV3-1, IGLV3-19, IGLV3-21, IGLV3-25, IGLV3-27, IGLV6-57, IGLV7-43, V1-11, V1-13, V1-16, V1-20, V1-3, V1-5, V1-7, V1-9, V2-11, V2-15, V2-17, V2-19, V2-8, V3-2, V3-3, V4-1, V4-2, V4-6, V5-1, V5-4, V5-6.
- V3-4 is acted on by [activation] CRP.
- V3-4 is acted on by [catalysis, same complex] LYN.
- V3-4 is acted on by [catalysis] FGR, FYN, HCK, SRC, YES1.
- V3-4 is functionally linked, without direction, to [same complex, shared input] CRK, DOCK1, ELMO1, ELMO2, FCAMR, FCER1A, FCER1G, FCGR2B, MS4A2, PIK3CA, PIK3CB, PIK3R1, PIK3R2, SERPING1.
- V3-4 is functionally linked, without direction, to [same complex] AMBP, C1R, C1S, IGHA1, IGHA2, IGHE, JCHAIN.
- V3-4 is functionally linked, without direction, to [shared input] ACTR2, ACTR3, ARPC1A, ARPC1B, ARPC2, ARPC3, ARPC4, ARPC5, MYH2, MYO1C.